pentadecanoyl-ACP (n-C15:0ACP) (cpd17029) in ModelSEED biochemistry

formula C15H29OX, charge 0, mass 226.0

Formed in:
- ATP + ACP + pentadecanoate (n-C15:0) <=> PPi + AMP + pentadecanoyl-ACP (n-C15:0ACP) (rxn13656, EC 6.2.1.20)
- 10 NADPH + 10 H+ + 5 Malonyl-acyl-carrierprotein- + Fatty Acid (n-C5:0 ACP) <=> 5 H2O + 10 NADP + 5 CO2 + 5 ACP + pentadecanoyl-ACP (n-C15:0ACP) (rxn13669, EC 2.3.1.41)
Consumed in:
- Glycerol-3-phosphate + 0.25 Octadecenoyl-ACP + 0.38 Hexadecenoyl-ACP + 0.02 Octadecanoyl-ACP + 0.13 Palmitoyl-ACP + 0.13 Iso-C17:0 ACP + 0.07 Iso-C13:0 ACP + 0.12 Iso-C14:0 ACP + 0.33 iso-C15:0 ACP + 0.15 Iso-C16:0 ACP + 0.03 heptadecanoyl-ACP (n-C17:0ACP) + 0.25 heptadecenoyl ACP (C17:1ACP) + 0.02 pentadecanoyl-ACP (n-C15:0ACP) + 0.12 pentadecenoyl-ACP (C15:1ACP) <=> 1,2-diacyl-sn-glycerol 3-phosphate + 2 ACP (rxn13736)